MRPL13 (mitochondrial ribosomal protein L13)
Signalling relations curated in SPIKE. Organism: Homo sapiens.

Interacts with: TRAF6 (Y2H) [PMID 17145710]